Operon: Periplasmic Binding Protein Inner Membrane Protein Controlled by araC V  (SMP0002202, PW002270)

Organism: Escherichia coli
Category: Protein

Summary:
The periplasmic binding protein inner membrane protein operon is a polycystronic operon consisting of araF, araG, and araH. This operon's transcription is controlled either by a CRP-cAMP DNA-binding transcriptional dual regulator binding to a a site 42 bp upstream of the transcription start site, or by a bound AraC which binds either to 70, 91, 145 or 166 bp upstream of the transcription start site

Steps:
1. AraC-Arabinose DNA-binding transcriptional activator (araC) => AraC-Arabinose DNA-binding transcriptional activator (araC) (the change is not specified)
2. RNA polymerase sigma 70 (rpoC, rpoB, rpoA, rpoD) => RNA polymerase sigma 70 (rpoC, rpoB, rpoA, rpoD) (the change is not specified)
3. RNA polymerase sigma 70 (rpoC, rpoB, rpoA, rpoD) => Promoter + RNA polymerase sigma 70 (rpoC, rpoB, rpoA, rpoD)

Proteins:
DNA-directed RNA polymerase subunit beta (rpoB, P0A8V2); DNA-directed RNA polymerase subunit beta' (rpoC, P0A8T7); AraC-Arabinose DNA-binding transcriptional activator (araC, P0A9E0); RNA polymerase, sigma 70 (sigma D) factor (rpoD, P00579); DNA-directed RNA polymerase subunit alpha (rpoA, P0A7Z4)